Organism: Prochlorococcus marinus (strain MIT 9215)

Sub-pathway: biotin from 7,8-diaminononanoate
Step 2 of 2: Biotin synthase, gene bioB (P9215_12291), UniProt A8G5G3, EC 2.8.1.6
  (4R,5S)-dethiobiotin + (sulfur carrier)-SH + 2 reduced [2Fe-2S]-[ferredoxin] + 2 S-adenosyl-L-methionine = (sulfur carrier)-H + biotin + 2 5'-deoxyadenosine + 2 L-methionine + 2 oxidized [2Fe-2S]-[ferredoxin] [RHEA:22060]
  Cofactors: [4Fe-4S] cluster, [2Fe-2S] cluster
  Function: Catalyzes the conversion of dethiobiotin (DTB) to biotin by the insertion of a sulfur atom into dethiobiotin via a radical-based mechanism.
  Evidence for the pathway: by sequence model

Pathway: biotin biosynthesis (cofactor biosynthesis) in Prochlorococcus marinus (strain MIT 9215).
